bucolome
Homo sapiens, Comparative Toxicogenomics Database, MeSH C084817

Interactions in context:
- bucolome inhibits the reaction [Furosemide binds to ALB protein] (PMID 15640375)
- [bucolome inhibits the reaction [Furosemide binds to ALB protein]] which affects the abundance of Furosemide (PMID 15640375)
